Reaction: para-hydroxyatorvastatin (MNXM159201) [side 1] + H(+) (MNXM1) [side 2] + ADP (MNXM40333) [side 2] + phosphate (MNXM9) [side 2] = para-hydroxyatorvastatin (MNXM159201) [side 2] + ATP (MNXM3) [side 2] + H2O (WATER) [side 2]
Mass and charge balanced. Transport between compartments.
Compounds:
- para-hydroxyatorvastatin (MNXM159201; chebi:168285), C33H35FN2O6, charge 0, SMILES CC(C)C1=C(C(=O)NC2=CC=C(O)C=C2)C(C2=CC=CC=C2)=C(C2=CC=C(F)C=C2)N1CCC(O)CC(O)CC(=O)O
- H(+) (MNXM1; mnx:PROTON), H, charge 1, SMILES [H+]
- ADP (MNXM40333; chebi:456216), C10H12N5O10P2, charge -3, SMILES NC1=NC=NC2=C1N=CN2[C@@H]1O[C@H](COP(=O)([O-])OP(=O)([O-])[O-])[C@@H](O)[C@H]1O
- phosphate (MNXM9; chebi:43474), HO4P, charge -2, SMILES [H]OP(=O)([O-])[O-]
- ATP (MNXM3; chebi:30616), C10H12N5O13P3, charge -4, SMILES NC1=NC=NC2=C1N=CN2[C@@H]1O[C@H](COP(=O)([O-])OP(=O)([O-])OP(=O)([O-])[O-])[C@@H](O)[C@H]1O
- H2O (WATER; mnx:WATER), H2O, charge 0, SMILES [H]O[H]

The same reaction in each source database:
- BiGG: ADP C10H12N5O10P2 [cytosol] + H+ [cytosol] + Phosphate [cytosol] + 4-hydroxy-atorvastatin-acid / para-hydroxy-atorvastatin acid [extracellular] = ATP C10H12N5O13P3 [cytosol] + H2O H2O [cytosol] + 4-hydroxy-atorvastatin-acid / para-hydroxy-atorvastatin acid [cytosol]
- VMH: Water [cytosol] + ATP [cytosol] + 4-hydroxy-atorvastatin-acid / para-hydroxy-atorvastatin acid [cytosol] => h [cytosol] + ADP [cytosol] + hydrogenphosphate [cytosol] + 4-hydroxy-atorvastatin-acid / para-hydroxy-atorvastatin acid [extracellular]

Names: Efflux of 4-hydroxy-atorvastatin-acid into bile

Source identifiers: BiGG 4HATVACIDteb, VMH 4HATVACIDteb
MetaNetX MNXR154010
